A KEGG ortholog group

## Pathways
* Two-component system (map02020)

## Functional classification
* KEGG Orthology (KO) > Brite Hierarchies > Protein families: metabolism > Protein kinases
* KEGG Orthology (KO) > Brite Hierarchies > Protein families: signaling and cellular processes > Two-component system
* Enzymes > 2. Transferases > 2.7  Transferring phosphorus-containing groups > 2.7.13  Protein-histidine kinases > 2.7.13.3  histidine kinase
* Protein kinases > Histidine kinases > OmpR family
* Two-component system > OmpR family > TorS-TorR (TMAO respiration)

The ortholog described above: two-component system, OmpR family, sensor histidine kinase TorS
KEGG ortholog K07647
Symbol: torS
EC: 2.7.13.3

## Genes in model organisms
* Escherichia coli K-12 MG1655: torS

## Cross-references
* GO: 0000155

## References
* Ansaldi M et al. Rapid dephosphorylation of the TorR response regulator by the TorS unorthodox sensor in Escherichia coli. J Bacteriol 183:2691-5 (2001) doi:10.1128/JB.183.8.2691-2695.2001
